Dibenzothiophene Desulfurization: biotransformation pathway (enviPath, EAWAG-BBD)

This pathway is the first that purposely does not continue to intermediary metabolism. Dibenzothiophene (DBT) is a model compound for organic sulfur in fossil fuels, and its desulfurization pathway removes this sulfur ([http://www.ncbi.nlm.nih.gov/pubmed/9634856|Gray et al., 1996]). The EAWAG-BBD has a separate DBT degradation pathway, but in the words of Dr. Kevin Gray (personal communication, 1996): "We know that in this species of Rhodococcus the pathway does not continue; i.e., it stops at 2-hydroxybiphenyl (HBP) and the HBP is released into the medium. The sulfur product is incorporated into cellular biomass via sulfur assimilation pathways. That actually is the beauty of this system as far as desulfurization of fossil fuels is concerned: we do not decrease the carbon content (the `fuel value`) of our substrate molecule. If all we wanted to do was degrade the dibenzothiophene (DBT) to carbon (and energy) we would have chosen an easier and more efficient enzyme system like the biphenyl or naphthalene degradation pathways (which will mineralize DBT). However we don`t want to `degrade` DBT just `transform` it into another molecule that can then go back into the fuel while at the same time removing the sulfur. The physiological role of this enzyme system is to obtain sulfur for growth; in fact, Rhodococcus sp. IGTS8 can use dibenzothiophene as a sole source of sulfur."